Glutathione
Labeo rohita, Comparative Toxicogenomics Database, MeSH D005978

Effects on cell and tissue processes:
- [bisphenol S affects glutathione metabolic process] which affects the abundance of Glutathione, in Liver (PMID 34075651)
